GRB2/sem-5/DRK
Organism: Homo sapiens
Source: UniProt family, family

Members (4):
GRAP, GRAP2, GRAPL, GRB2